Candidate Homo sapiens genes, from OCR of the figure and alias matching: FGL1, MTOR, CDH1, CDH2, MMP12, EGF, EGFR, PARP1

Caption: Characterization of tumor cells regulated by FGL1. FGL1, which is expressed in tumor cells, regulates cell proliferation, apoptosis, EMT, drug resistance and radiation sensitivity. FGL1 regulates downstream signaling pathways related to cell proliferation by modulating the AKT-mTOR pathway. FGL1 mediates EMT by regulating epithelial markers (E-cadherin and ZO-1) and mesenchymal markers (N-cadherin, vimentin, Snail, Twist, MMP12 and fibronectin). In addition, FGL1 mediates PARP1-caspase apoptotic pathways by affecting EGFR phosphorylation. Radiation sensitivity may be pertinent to TGFβ signaling. The processes of EMT and tumor cell apoptosis are closely related to drug resistance
Paper: Fibrinogen-like protein 1 (FGL1): the next immune checkpoint target. Wenjing Qian, et al. J Hematol Oncol. 2021;14:147. PMC8444356, F2
Pathway figure: Fibrinogen-like protein 1 (FGL1): the next immune checkpoint target
